Organism: Mus musculus
Source: miRTarBase
Content: experimentally tested microRNA to target interactions; genes are those of the organism named

Repressed targets with strong evidence (2):
- Dcx (doublecortin): Western blot; PMID 23776576
- Pafah1b1 (platelet-activating factor acetylhydrolase, isoform 1b, subunit 1): Western blot; PMID 23776576

Weak evidence from HITS-CLIP, PMID 19536157 (3):
- Adgra1 (adhesion G protein-coupled receptor A1)
- Tdrd1 (tudor domain containing 1)
- Diaph2 (diaphanous related formin 2)

Weak evidence from HITS-CLIP, PMID 21258322 (17):
- Adamts4 (ADAM metallopeptidase with thrombospondin type 1 motif 4)
- Bpifc (BPI fold containing family C)
- Bsn (bassoon)
- Dph6 (diphthamine biosynthesis 6)
- Fbxl14 (F-box and leucine-rich repeat protein 14)
- Lhfpl4 (lipoma HMGIC fusion partner-like protein 4)
- Mef2a (myocyte enhancer factor 2A)
- Mkrn2os (makorin, ring finger protein 2, opposite strand)
- Nacc2 (nucleus accumbens associated 2, BEN and BTB (POZ) domain containing)
- Padi2 (peptidyl arginine deiminase, type II)
- Paxbp1 (PAX3 and PAX7 binding protein 1)
- Sass6 (SAS-6 centriolar assembly protein)
- Slc16a10 (solute carrier family 16 (monocarboxylic acid transporters), member 10)
- Ss18l1 (SS18, nBAF chromatin remodeling complex subunit like 1)
- Tacr2 (tachykinin receptor 2)
- Unc5c (unc-5 netrin receptor C)
- Zfp963 (zinc finger protein 963)

Weak evidence from HITS-CLIP, PMID 23142080 (9):
Abi3bp Arid2 Chek1 Ehf Evi2b Mtfr2 Myt1l Rbm47 Wdr89

Weak evidence from HITS-CLIP, PMID 23597149 (8):
Ly96, E2f1, Oas3, Tas1r3, Fbxl17, Tbc1d13, Acot11, Stxbp6

Weak evidence from HITS-CLIP, PMID 25083871 (146):
- Ybey (ybeY metallopeptidase)
- Iars2 (isoleucine-tRNA synthetase 2, mitochondrial)
- Cysltr1 (cysteinyl leukotriene receptor 1)
- Prl5a1 (prolactin family 5, subfamily a, member 1)
- Fech (ferrochelatase)
- Glra2 (glycine receptor, alpha 2 subunit)
- Zfp446 (zinc finger protein 446)
- Nceh1 (neutral cholesterol ester hydrolase 1)
- Ppm1k (protein phosphatase 1K (PP2C domain containing))
- Stard8 (StAR related lipid transfer domain containing 8)
- Scn2a (sodium channel, voltage-gated, type II, alpha)
- 1110059G10Rik (RIKEN cDNA 1110059G10 gene)
- Ptprr (protein tyrosine phosphatase receptor type R)
- Chic1 (cysteine-rich hydrophobic domain 1)
- AI429214 (expressed sequence AI429214)
- Ccdc169 (coiled-coil domain containing 169)
- Prkcd (protein kinase C, delta)
- Uqcc4 (ubiquinol-cytochrome c reductase complex assembly factor 4)
- Atf7 (activating transcription factor 7)
- Iws1 (IWS1, SUPT6 interacting protein)
- Arhgef33 (Rho guanine nucleotide exchange factor 33)
- Nxpe3 (neurexophilin and PC-esterase domain family, member 3)
- Tctn3 (tectonic family member 3)
- Loxl3 (lysyl oxidase-like 3)
- Tbc1d24 (TBC1 domain family, member 24)
- Ptpro (protein tyrosine phosphatase receptor type O)
- Golt1a (golgi transport 1A)
- Ttc7 (tetratricopeptide repeat domain 7)
- Mindy2 (MINDY lysine 48 deubiquitinase 2)
- Ccpg1 (cell cycle progression 1)
- Mbd4 (methyl-CpG binding domain protein 4)
- Ptdss1 (phosphatidylserine synthase 1)
- Pcsk5 (proprotein convertase subtilisin/kexin type 5)
- Pitpnb (phosphatidylinositol transfer protein, beta)
- Cd28 (CD28 antigen)
- Casz1 (castor zinc finger 1)
- Txlnb (taxilin beta)
- Tmem200a (transmembrane protein 200A)
- Rbbp5 (retinoblastoma binding protein 5, histone lysine methyltransferase complex subunit)
- Plxna1 (plexin A1)
- Prkca (protein kinase C, alpha)
- Pcnx4 (pecanex homolog 4)
- Arl8a (ADP-ribosylation factor-like 8A)
- Ca5b (carbonic anhydrase 5B)
- Nectin4 (nectin cell adhesion molecule 4)
- Rsad1 (radical S-adenosyl methionine domain containing 1)
- Lrrc71 (leucine rich repeat containing 71)
- Il15ra (interleukin 15 receptor, alpha chain)
- Mtf1 (metal response element binding transcription factor 1)
- Strbp (spermatid perinuclear RNA binding protein)
- Slc28a3 (solute carrier family 28 (sodium-coupled nucleoside transporter), member 3)
- Ogdh (oxoglutarate (alpha-ketoglutarate) dehydrogenase (lipoamide))
- Gtpbp2 (GTP binding protein 2)
- Ythdc2 (YTH domain containing 2)
- Spry1 (sprouty RTK signaling antagonist 1)
- B3gnt2 (UDP-GlcNAc:betaGal beta-1,3-N-acetylglucosaminyltransferase 2)
- Slc35g1 (solute carrier family 35, member G1)
- Ints12 (integrator complex subunit 12)
- Wfdc12 (WAP four-disulfide core domain 12)
- Pik3ca (phosphatidylinositol-4,5-bisphosphate 3-kinase catalytic subunit alpha)
- Slc8a1 (solute carrier family 8 (sodium/calcium exchanger), member 1)
- A630001G21Rik (RIKEN cDNA A630001G21 gene)
- Rai1 (retinoic acid induced 1)
- Ephb3 (Eph receptor B3)
- Zbtb39 (zinc finger and BTB domain containing 39)
- Casp8 (caspase 8)
- Zfp941 (zinc finger protein 941)
- Nrf1 (nuclear respiratory factor 1)
- Nfkbia (nuclear factor of kappa light polypeptide gene enhancer in B cells inhibitor, alpha)
- Plag1 (pleiomorphic adenoma gene 1)
- Tmem236 (transmembrane protein 236)
- Tnrc6b (trinucleotide repeat containing 6b)
- Tigd5 (tigger transposable element derived 5)
- Dennd4a (DENN domain containing 4A)
- Tpte (transmembrane phosphatase with tensin homology)
- Gprasp3 (G protein-coupled receptor associated sorting protein family member 3)
- Fzd3 (frizzled class receptor 3)
- Zfp874b (zinc finger protein 874b)
- Camsap2 (calmodulin regulated spectrin-associated protein family, member 2)
- Cdk19 (cyclin dependent kinase 19)
- Arl15 (ADP-ribosylation factor-like 15)
- Piwil2 (piwi-like RNA-mediated gene silencing 2)
- Zfp462 (zinc finger protein 462)
- Stat1 (signal transducer and activator of transcription 1)
- Akap7 (A kinase anchor protein 7)
- Wbp4 (WW domain binding protein 4)
- Rassf5 (Ras association (RalGDS/AF-6) domain family member 5)
- Rasa2 (RAS p21 protein activator 2)
- Tmem167 (transmembrane protein 167)
- Nln (neurolysin (metallopeptidase M3 family))
- Slc7a11 (solute carrier family 7 (cationic amino acid transporter, y+ system), member 11)
- Rbbp9 (retinoblastoma binding protein 9, serine hydrolase)
- Ccna2 (cyclin A2)
- Csrnp3 (cysteine-serine-rich nuclear protein 3)
- Pias1 (protein inhibitor of activated STAT 1)
- Oip5 (Opa interacting protein 5)
- Trp53rkb (transformation related protein 53 regulating kinase B)
- Fbxo45 (F-box protein 45)
- Mfsd2b (MFSD2 lysolipid transporter B, sphingolipid)
- Tet3 (tet methylcytosine dioxygenase 3)
- Srgap3 (SLIT-ROBO Rho GTPase activating protein 3)
- Uty (ubiquitously transcribed tetratricopeptide repeat containing, Y-linked)
- Serpinb10 (serine (or cysteine) peptidase inhibitor, clade B (ovalbumin), member 10)
- Haus2 (HAUS augmin-like complex, subunit 2)
- Tspan12 (tetraspanin 12)
- Tmem161b (transmembrane protein 161B)
- Trhr (thyrotropin releasing hormone receptor)
- Ado (2-aminoethanethiol dioxygenase)
- Atp8b1 (ATPase, class I, type 8B, member 1)
- Pira1 (paired-Ig-like receptor A1)
- Satb2 (special AT-rich sequence binding protein 2)
- Rasal2 (RAS protein activator like 2)
- Sort1 (sortilin 1)
- Gabra2 (gamma-aminobutyric acid type A receptor subunit alpha 2)
- Etfbkmt (electron transfer flavoprotein beta subunit lysine methyltransferase)
- Slc16a9 (solute carrier family 16 (monocarboxylic acid transporters), member 9)
- Snx27 (sorting nexin family member 27)
- Twist2 (twist basic helix-loop-helix transcription factor 2)
- Synj2bp (synaptojanin 2 binding protein)
- Htt (huntingtin)
- Il3 (interleukin 3)
- Gstt3 (glutathione S-transferase, theta 3)
- Ccdc138 (coiled-coil domain containing 138)
- Zfp608 (zinc finger protein 608)
- Lrrc75b (leucine rich repeat containing 75B)
- Erich1 (glutamate rich 1)
- Rbm41 (RNA binding motif protein 41)
- Slc1a7 (solute carrier family 1 (glutamate transporter), member 7)
- Gfod1 (glucose-fructose oxidoreductase domain containing 1)
- Rad51d (RAD51 paralog D)
- Pira2 (paired-Ig-like receptor A2)
- Hecw1 (HECT, C2 and WW domain containing E3 ubiquitin protein ligase 1)
- Cxcl5 (C-X-C motif chemokine ligand 5)
- Pgm2l1 (phosphoglucomutase 2-like 1)
- Neu4 (sialidase 4)
- Alg6 (ALG6 alpha-1,3-glucosyltransferase)
- Ikzf5 (IKAROS family zinc finger 5)
- Pofut1 (protein O-fucosyltransferase 1)
- Pdxk (pyridoxal (pyridoxine, vitamin B6) kinase)
- Dcdc2a (doublecortin domain containing 2a)
- Sipa1l1 (signal-induced proliferation-associated 1 like 1)
- Mapk1 (mitogen-activated protein kinase 1)
- Slc22a15 (solute carrier family 22 (organic anion/cation transporter), member 15)
- Tsc22d3 (TSC22 domain family, member 3)
- Bub1 (BUB1, mitotic checkpoint serine/threonine kinase)
- Gramd1c (GRAM domain containing 1C)

microRNA: mmu-miR-466d-3p
